Decreased, sheltering leads to Increased, predation
Key event relationship 646, AOP-Wiki
Upstream event: Decreased, sheltering
Downstream event: Increased, predation

Part of:
- 5-hydroxytryptamine transporter (5-HTT; SERT) inhibition leading to decreased shelter seeking and increased predation (AOP 98)